Organisms with evidence: Actinoalloteichus caeruleus, Streptomyces roseochromogenus subsp. oscitans, Pseudomonas protegens Pf-5
Source: MetaCyc
The source copy stores no step order; order and directions below are inferred from shared metabolites.

Reaction steps:
1. ATP + 3-dimethylallyl-4-hydroxybenzoate + 3-amino-4,7-dihydroxy-coumarin => 8-demethylnovobiocic acid + AMP + diphosphate + H+ (EC 6.3.1.15)
   enzyme: 8-demethylnovobiocate synthase [Actinoalloteichus caeruleus], encoded by novL (Q9L9F6); cofactors: Mg2+
2. 8-demethylnovobiocic acid + chloride + FADH2 + oxygen => clorobiocic acid + FAD + 2 H2O (EC 1.14.14.-)
   enzyme: 8-demethylnovobiocic acid halogenase [Streptomyces roseochromogenus subsp. oscitans], encoded by clo-hal (Q8GHB4)
3. clorobiocic acid + dTDP-4-O-demethyl-β-L-noviose => 4''-O-demethylclorobiocin + dTDP + H+ (EC 2.4.1.302)
   enzyme: L-demethylnoviosyl:clorobiocic acid transferase, gene not recorded
4. S-adenosyl-L-methionine + 4''-O-demethylclorobiocin => decarbamoylnovobiocin + S-adenosyl-L-homocysteine + H+ (EC 2.1.1.285)
   enzyme: 4''-O-demethylclorobiocin 4''-O-methyltransferase, gene not recorded
5. 1H-pyrrole-2-carbonyl-[CloN1 prolyl-carrier protein] + decarbamoylnovobiocin => 5'''-demethylclorobiocin + a holo-[CloN1 prolyl-carrier protein]
   enzyme: clorobiocin 3''-O acyltransferase, gene not recorded
   follows step 7
6. L-prolyl-[CloN5 prolyl-carrier protein] + 2 oxidized electron-transfer flavoprotein + H+ => 1H-pyrrole-2-carbonyl-[CloN5 prolyl-carrier protein] + 2 reduced electron-transfer flavoprotein (EC 1.3.8.14)
   enzyme: L-prolyl-[peptidyl-carrier protein] dehydrogenase, gene not recorded
   follows step 9
7. 1H-pyrrole-2-carbonyl-[CloN5 prolyl-carrier protein] + a holo-[CloN1 prolyl-carrier protein] => 1H-pyrrole-2-carbonyl-[CloN1 prolyl-carrier protein] + a holo-[CloN5 prolyl-carrier protein]
   enzyme: 1H-pyrrole-2-carbonyltransferase, gene not recorded
   follows step 5
8. L-proline + ATP + H+ => (L-prolyl)adenylate + diphosphate
   enzyme: L-proline--[PltL peptidyl-carrier protein] ligase [Pseudomonas protegens], encoded by pltF (PFL_2792)
9. (L-prolyl)adenylate + a holo-[CloN5 prolyl-carrier protein] => L-prolyl-[CloN5 prolyl-carrier protein] + AMP + H+
   enzyme: L-proline-[L-prolyl-carrier protein] ligase, gene not recorded
   follows step 7
10. methylcob(III)alamin + 5'''-demethylclorobiocin + S-adenosyl-L-methionine => cob(III)alamin + clorobiocin + L-methionine + 5'-deoxyadenosine (EC 2.1.1.-)
   enzyme: clorobiocin 5'''-C-methyltransferase, gene not recorded
   follows step 5

Genes (3): novL, clo-hal, pltF

The pathway described above is: clorobiocin biosynthesis

Identifier: PWY-8368
Pathway class: Antibiotic Biosynthesis
Expected taxonomic range: Actinobacteria
